Chorismate biosynthesis in Streptococcus agalactiae serotype III (strain NEM316)

Class: Metabolic intermediate biosynthesis

Sub-pathway: chorismate from D-erythrose 4-phosphate and phosphoenolpyruvate
Step 2 of 7: 3-dehydroquinate synthase, gene aroB (gbs1448), UniProt Q8E4F3, EC 4.2.3.4
  7-phospho-2-dehydro-3-deoxy-D-arabino-heptonate = 3-dehydroquinate + phosphate [RHEA:21968]
  Cofactors: NAD(+), Co(2+), Zn(2+)
  Location: Cytoplasm
  Function: Catalyzes the conversion of 3-deoxy-D-arabino-heptulosonate 7-phosphate (DAHP) to dehydroquinate (DHQ).
  Evidence for the pathway: by sequence model
Step 3 of 7: 3-dehydroquinate dehydratase, gene aroD (gbs1449), UniProt Q8E4F2, EC 4.2.1.10
  3-dehydroquinate = 3-dehydroshikimate + H2O [RHEA:21096]
  Evidence for the pathway: by sequence model
Step 6 of 7: 3-phosphoshikimate 1-carboxyvinyltransferase, gene aroA (gbs0610), UniProt Q8E6F8, EC 2.5.1.19
  3-phosphoshikimate + phosphoenolpyruvate => 5-O-(1-carboxyvinyl)-3-phosphoshikimate + phosphate [RHEA:21256]
  Location: Cytoplasm
  Function: Catalyzes the transfer of the enolpyruvyl moiety of phosphoenolpyruvate (PEP) to the 5-hydroxyl of shikimate-3-phosphate (S3P) to produce enolpyruvyl shikimate-3-phosphate and inorganic phosphate.
  Evidence for the pathway: by sequence model
Step 7 of 7: Chorismate synthase, gene aroC (gbs1447), UniProt Q8E4F4, EC 4.2.3.5
  5-O-(1-carboxyvinyl)-3-phosphoshikimate = chorismate + phosphate [RHEA:21020]
  Cofactors: FMNH2
  Evidence for the pathway: by sequence model
